# Picibanil
KEGG drug D08756
Also called: Picibanil (TN)

Properties
Source: Streptococcus pyogenes

Efficacy
Antineoplastic

Classification
Therapeutic category of drugs in Japan > 4  Agents affecting cellular function > 42  Antineoplastics > 429  Miscellaneous > 4299  Others

Comment
Therapeutic category: 4299
Product: D08756<JP>

Cross-references
PubChem: 96025439
